Relations of Homo sapiens LY75 in Comparative Toxicogenomics Database, through Pathway Commons
This database curates links between chemicals and genes. Its gene-to-gene pairs are inferred by rule, often only because both genes are linked to the same chemical, so the cited papers may not show a direct effect.

LY75 has its expression controlled by NOG [PMID 27188386]; PPARA [PMID 19710929].
LY75 is affected by CGP 52608 [PMID 28238834]; FREE Fe [PMID 20368581]; Iron [PMID 20368581]; Resveratrol [PMID 23557933]; Vitamin D metabolite [PMID 20368581]; benzo[a]pyrene [PMID 20064835, 27901495]; cyclosporin A [PMID 27989131]; cytarabine [PMID 19194470]; dorsomorphin [PMID 27188386]; doxorubicin [PMID 16404146]; entinostat [PMID 26272509, 27188386]; ethyl methanesulfonate [PMID 23649840]; methyl methanesulfonate [PMID 23649840, 26011545]; panobinostat [PMID 26272509, 27188386]; paracetamol [PMID 26690555]; pirinixic acid [PMID 19710929]; potassium chromate [PMID 22714537]; trichostatin A [PMID 24935251]; valproic acid [PMID 19101580, 23179753, 24383497, 24935251, 25979313, 28001369 and 1 more].
LY75 is in a complex with RORA.